methoxylated aromatic compound--corrinoid protein Co-methyltransferase
Rhea reaction RHEA:72327

Enzyme classification: EC 2.1.1.382, methoxylated aromatic compound--corrinoid protein Co-methyltransferase
Equation: Co(I)-[methoxylated-aromatic-compound-specific corrinoid protein] + vanillate + H(+) = methyl-Co(III)-[methoxylated-aromatic-compound-specific corrinoid protein] + 3,4-dihydroxybenzoate
Left side:
- Co(I)-[methoxylated-aromatic-compound-specific corrinoid protein]: GENERIC:18101; reactive part Co(+) (CHEBI:85033)
- vanillate: CHEBI:16632; formula C8H7O4, charge -1; SMILES COc1cc(C(=O)[O-])ccc1O
- H(+) [hydron]: CHEBI:15378; formula H, charge 1; SMILES [H+]
Right side:
- methyl-Co(III)-[methoxylated-aromatic-compound-specific corrinoid protein]: GENERIC:18102; reactive part methyl-Co(III) (CHEBI:85035)
- 3,4-dihydroxybenzoate: CHEBI:36241; formula C7H5O4, charge -1; SMILES O=C([O-])c1ccc(O)c(O)c1
Reaction SMILES (left to right): [Co+].COC1=CC(C(=O)[O-])=CC=C1O.[H+]>>C[Co+2].O=C([O-])C1=CC(O)=C(O)C=C1
Status: approved, chemically balanced.
Cross-references: MetaCyc RXN-22571; KEGG R07668
Specific form of: a methoxylated aromatic compound + Co(I)-[methoxylated-aromatic-compound-specific corrinoid protein] + H(+) = a phenol + methyl-Co(III)-[methoxylated-aromatic-compound-specific corrinoid protein] (RHEA:72283)

Literature: PMID:11344134, PMID:11409548, PMID:9654069
